Candidate Homo sapiens genes, from OCR of the figure and alias matching: NAMA, EGFR, BAD, CASP9, ALK, POLK
Candidate Mus musculus genes, from OCR of the figure and alias matching: Br, Ba1, Meta, Egfr, Bad, Casp9, Alk, Polk

Caption: In NSCLC, oncogenes including EGFR, KRAS, and EML4-ALK are activated, while tumor-suppressor genes including RAR-beta, RASSF1, p16INK4a and p53 are inactivated. In the KEGG MAPK signaling network, the Ras/Raf/MEK/ERK signaling pathway is emphasized ().
Paper: Everything Old Is New Again: Drug Repurposing Approach for Non-Small Cell Lung Cancer Targeting MAPK Signaling Pathway. Anisha S. Jain, et al. Front Oncol. 2021;11:741326. PMC8526962, F4
Pathway figure: Everything Old Is New Again: Drug Repurposing Approach for Non-Small Cell Lung Cancer Targeting MAPK Signaling Pathway
